Organism: Homo sapiens
Assembly: Heterodimer

Components:
1. JUN (Transcription factor Jun, UniProt P05412), 1 copy
2. BATF (Basic leucine zipper transcriptional factor ATF-like, UniProt Q16520), 1 copy

Evidence: physical interaction evidence used in manual assertion (ECO:0000353); intact:EBI-26587641
References: PMID 28186491, PMID 23661758, PMID 29234109

Complex: bZIP transcription factor complex, BATF-JUN
Complex Portal accession: CPX-7005
Also called: JUN-BATF transcription factor complex

Transcription factor complex which binds to a specific DNA consensus sequence to regulate transcription. The DNA recognition sequence depends on the composition of the bZIP dimer with the complex either binding to the preferred region of one of the partners or to a novel bZIP cognate site.

Properties: Dimerization is mediated by the basic leucine-zipper (bZIP) 60-80 amino acid domain, consisting of a highly conserved DNA binding basic region and a more diversified leucine zipper dimerization region. The latter domain adopts an alpha helical structure where leucine, or leucine-like, side chains line up on the same side of the helix and interact with the alpha helix of the leucine zipper of the other family member to enable dimer formation. DNA binding specificity appears to be linked to low-affinity binding sites which guide transcription factors to their cognate target sites.

Gene Ontology: regulation of transcription by RNA polymerase II (GO:0006357); nucleus (GO:0005634); RNA polymerase II transcription regulatory region sequence-specific DNA binding (GO:0000977); DNA-binding transcription factor activity, RNA polymerase II-specific (GO:0000981); RNA polymerase II transcription regulator complex (GO:0090575)